Pdpk1 (MGI:MGI:1338068)
GO-CAM causal activity model. Organism: Mus musculus.

Annotated activities:
- Pdpk1 has 3-phosphoinositide-dependent protein kinase activity [PMID 10075713]
- Pdpk1 acts causally upstream of or within hyperosmotic response [PMID 12783890]
- Pdpk1 acts causally upstream of or within signal transduction [PMID 10075713]
- Pdpk1 has protein binding; input Akap6; occurs in brain [PMID 16337591]
Other statements:
- Pdpk1 (located in cytoplasm) [PMID 12783890]
- Pdpk1 (located in cytoplasmic vesicle) [PMID 12783890]
- Pdpk1 (located in postsynaptic density) [PMID 17114649]